Organism: Homo sapiens

Regulation collected from pathway and interaction resources:
- Signalling regulators without a cited paper, each acts on [this complex]: ALDH1A1, ALDH1A2, ALDH1A3 [CellChatDB, CellPhoneDB]

Intercellular roles and location: intracellular, receptor, transmembrane

Target: CRABP2+RARB
Identifier: complex of P10826_P29373